# stromal interaction molecule 2
KEGG ortholog K18196
Symbol: STIM2

## Pathways
  Calcium signaling pathway (map04020)

## Functional classification
  KEGG Orthology (KO) > Brite Hierarchies > Protein families: signaling and cellular processes > Transporters
  Transporters > Other transporters > Pores ion channels

## Genes in model organisms
  Homo sapiens (human): STIM2
  Mus musculus (house mouse): Stim2
  Rattus norvegicus (rat): Stim2
  Danio rerio (zebrafish): stim2a, stim2b

## Cross-references
  GO: 0015279

## References
  Williams RT et al. Identification and characterization of the STIM (stromal interaction molecule) gene family: coding for a novel class of transmembrane proteins. Biochem J 357:673-85 (2001) doi:10.1042/bj3570673
  Brandman O et al. STIM2 is a feedback regulator that stabilizes basal cytosolic and endoplasmic reticulum Ca2+ levels. Cell 131:1327-39 (2007) doi:10.1016/j.cell.2007.11.039
